Pathway figure: Network analysis of proteins found to be significantly altered in abundance in the CSF proteome by ANOVA (p value <0.05) following analysis of individual subject samples
Paper: Cerebrospinal fluid proteome of patients with acute Lyme disease. Thomas E. Angel, et al. J Proteome Res. ;11(10):4814-4822. PMC3465517, F5
Automatic matches of the figure's words to Homo sapiens gene names (unchecked): RBP4, IGKC, IGHG1, FGG, HRG, PROS1, SERPINF2, CFD, SERPING1, C1R, CFB, CSF1, EFEMP1, SPARCL1, BCAN, SERPINA1, SCG5, AGT, SPP1, FBLN1, SERPINA3, FBLN2, TF, IGFBP6, CLU, CP, CST3, SCG2, ORM1, ORM2, APLP1, IGF2, A2M, CHGB, HP, OGN, GSN, CFH, CPE, HSPG2, IGSF8, APP, CD44, THY1, CNTN1, ADAM22, SOD1, CTSD, GM2A, CTSB, IGL, ABL1
Automatic matches of the figure's words to Mus musculus gene names (unchecked): Rbp4, Igkc, Ighg1, Fgg, Hrg, Pros1, Serpinf2, Cfd, Serping1, Cfb, Csf1, Efemp1, Sparcl1, Bcan, Scg5, Agt, Spp1, Fbln1, Fbln2, Igfbp6, Clu, Cp, Cst3, Scg2, Orm1, Orm2, Aplp1, Igf2, A2m, Chgb, Hp, Ogn, Gsn, Cfh, Cpe, Hspg2, Igsf8, App, Cd44, Thy1, Cntn1, Adam22, Sod1, Ctsd, Gm2a, Ctsb, Igl, Abl1

Caption: Network analysis of proteins found to be significantly altered in abundance in the CSF proteome by ANOVA (p value <0.05) following analysis of individual subject samples. Network analysis was performed employing ingenuity pathway tools (www.ingenuity.com) on proteins that were annotated in the Ingenuity database (101 of the 108 proteins). Illustrated are proteins, colored by ratio (Lyme/Control) of average protein abundances, with known functional and disease associated relationships that differed in abundance levels in the CSF.
